MNXR169967: reaction in the MetaNetX namespace

Reaction: UDP (MNXM1102128) + H(+) (MNXM1) + 5alpha-dihydrotestosterone 17-O-(beta-D-glucuronate) (MNXM488079) = UDP-alpha-D-glucuronate (MNXM1104890) + 17beta-hydroxy-5alpha-androstan-3-one (MNXM730284)
Mass and charge balanced.

The same reaction in each source database:
- Rhea 53000: 17beta-hydroxy-5alpha-androstan-3-one + UDP-alpha-D-glucuronate = 5alpha-dihydrotestosterone 17-O-(beta-D-glucuronate) + UDP + H(+)
- VMH UGT1A9r: 17beta-hydroxy-5alpha-androstan-3-one + UDP-D-glucuronate => 5alpha-Dihydrotestosterone glucuronide + UDP
